RHEA:43772: 23S rRNA (guanine(2069)-N(7))-methyltransferase

Enzyme classification: EC 2.1.1.264, 23S rRNA (guanine(2069)-N(7))-methyltransferase
Equation: guanosine(2069) in 23S rRNA + S-adenosyl-L-methionine = N(2)-methylguanosine(2069) in 23S rRNA + S-adenosyl-L-homocysteine + H(+)
Participants:
- guanosine(2069) in 23S rRNA: GENERIC:10689; reactive part GMP residue (CHEBI:74269, position 2069)
- S-adenosyl-L-methionine [S-adenosyl-L-methionine zwitterion]: CHEBI:59789; formula C15H23N6O5S, charge 1; SMILES C[S+](CC[C@H]([NH3+])C(=O)[O-])C[C@H]1O[C@@H](n2cnc3c(N)ncnc32)[C@H](O)[C@@H]1O
- N(2)-methylguanosine(2069) in 23S rRNA: GENERIC:10688; reactive part N(2)-methylguanosine 5'-monophosphate residue (CHEBI:74481, position 2069)
- S-adenosyl-L-homocysteine [S-adenosyl-L-homocysteine zwitterion]: CHEBI:57856; formula C14H20N6O5S, charge 0; SMILES Nc1ncnc2c1ncn2[C@@H]1O[C@H](CSCC[C@H]([NH3+])C(=O)[O-])[C@@H](O)[C@H]1O
- H(+) [hydron]: CHEBI:15378; formula H, charge 1; SMILES [H+]
Reaction SMILES (left to right): *O[C@H]1[C@@H](O)[C@H](N2C=NC3=C2N=C(N)NC3=O)O[C@@H]1COP(*)(=O)[O-].C[S+](CC[C@H]([NH3+])C(=O)[O-])C[C@H]1O[C@@H](N2C=NC3=C2N=CN=C3N)[C@H](O)[C@@H]1O>>*O[C@H]1[C@@H](O)[C@H](N2C=NC3=C2N=C(NC)NC3=O)O[C@@H]1COP(*)(=O)[O-].NC1=NC=NC2=C1N=CN2[C@@H]1O[C@H](CSCC[C@H]([NH3+])C(=O)[O-])[C@@H](O)[C@H]1O.[H+]
Status: approved, chemically balanced.
Cross-references: EcoCyc RXN0-6950; MetaCyc RXN0-6950

Enzymes curated in Swiss-Prot (166 proteins, 166 organisms):
- Neisseria meningitidis serogroup B (strain ATCC BAA-335 / MC58): rlmK, Ribosomal RNA large subunit methyltransferase K (Q9JYY8; experimental; PMID:22210896)
- Acinetobacter baumannii (strain ACICU): rlmL, Ribosomal RNA large subunit methyltransferase K/L (B2HWX8; by sequence model)
- Acinetobacter baumannii (strain AYE): rlmL, Ribosomal RNA large subunit methyltransferase K/L (B0VAL5; by sequence model)
- Acinetobacter baumannii (strain SDF): rlmL, Ribosomal RNA large subunit methyltransferase K/L (B0VLH0; by sequence model)
- Acinetobacter baylyi (strain ATCC 33305 / BD413 / ADP1): rlmL, Ribosomal RNA large subunit methyltransferase K/L (Q6FCR7; by sequence model)
- Actinobacillus pleuropneumoniae serotype 3 (strain JL03): rlmL, Ribosomal RNA large subunit methyltransferase K/L (B0BRL8; by sequence model)
- Actinobacillus pleuropneumoniae serotype 5b (strain L20): rlmL, Ribosomal RNA large subunit methyltransferase K/L (A3MYD2; by sequence model)
- Actinobacillus pleuropneumoniae serotype 7 (strain AP76): rlmL, Ribosomal RNA large subunit methyltransferase K/L (B3GZQ0; by sequence model)
- Actinobacillus succinogenes (strain ATCC 55618 / DSM 22257 / CCUG 43843 / 130Z): rlmL, Ribosomal RNA large subunit methyltransferase K/L (A6VMR3; by sequence model)
- Aeromonas hydrophila subsp. hydrophila (strain ATCC 7966 / DSM 30187 / BCRC 13018 / CCUG 14551 / JCM 1027 / KCTC 2358 / NCIMB 9240 / NCTC 8049): rlmL, Ribosomal RNA large subunit methyltransferase K/L (A0KKK7; by sequence model)
- Aeromonas salmonicida (strain A449): rlmL, Ribosomal RNA large subunit methyltransferase K/L (A4SME4; by sequence model)
- Alcanivorax borkumensis (strain ATCC 700651 / DSM 11573 / NCIMB 13689 / SK2): rlmL, Ribosomal RNA large subunit methyltransferase K/L (Q0VQU5; by sequence model)
- Aliivibrio fischeri (strain ATCC 700601 / ES114) (Vibrio fischeri): rlmL, Ribosomal RNA large subunit methyltransferase K/L (Q5E5B4; by sequence model)
- Aliivibrio fischeri (strain MJ11) (Vibrio fischeri): rlmL, Ribosomal RNA large subunit methyltransferase K/L (B5FE19; by sequence model)
- Aliivibrio salmonicida (strain LFI1238) (Vibrio salmonicida (strain LFI1238)): rlmL, Ribosomal RNA large subunit methyltransferase K/L (B6ELD3; by sequence model)
- Alkalilimnicola ehrlichii (strain ATCC BAA-1101 / DSM 17681 / MLHE-1): rlmL, Ribosomal RNA large subunit methyltransferase K/L (Q0A793; by sequence model)
- Allochromatium vinosum (strain ATCC 17899 / DSM 180 / NBRC 103801 / NCIMB 10441 / D) (Chromatium vinosum): rlmL, Ribosomal RNA large subunit methyltransferase K/L (Q1W3E0; by sequence model)
- Alteromonas mediterranea (strain DSM 17117 / CIP 110805 / LMG 28347 / Deep ecotype): rlmL, Ribosomal RNA large subunit methyltransferase K/L (B4RZ48; by sequence model)
- Buchnera aphidicola subsp. Acyrthosiphon pisum (strain APS) (Acyrthosiphon pisum symbiotic bacterium): rlmL, Ribosomal RNA large subunit methyltransferase K/L (P57444; by sequence model)
- Buchnera aphidicola subsp. Schizaphis graminum (strain Sg): rlmL, Ribosomal RNA large subunit methyltransferase K/L (Q8K9I4; by sequence model)
- Cellvibrio japonicus (strain Ueda107) (Pseudomonas fluorescens subsp. cellulosa): rlmL, Ribosomal RNA large subunit methyltransferase K/L (B3PIL6; by sequence model)
- Chromohalobacter israelensis (strain ATCC BAA-138 / DSM 3043 / CIP 106854 / NCIMB 13768 / 1H11) (Chromohalobacter salexigens): rlmL, Ribosomal RNA large subunit methyltransferase K/L (Q1QXV9; by sequence model)
- Citrobacter koseri (strain ATCC BAA-895 / CDC 4225-83 / SGSC4696): rlmL, Ribosomal RNA large subunit methyltransferase K/L (A8AID1; by sequence model)
- Colwellia psychrerythraea (strain 34H / ATCC BAA-681) (Vibrio psychroerythus): rlmL, Ribosomal RNA large subunit methyltransferase K/L (Q47Z09; by sequence model)
- Cronobacter sakazakii (strain ATCC BAA-894) (Enterobacter sakazakii): rlmL, Ribosomal RNA large subunit methyltransferase K/L (A7MEX5; by sequence model)
- Desulfotalea psychrophila (strain LSv54 / DSM 12343): rlmL, Ribosomal RNA large subunit methyltransferase K/L (Q6AQA5; by sequence model)
- Dichelobacter nodosus (strain VCS1703A): rlmL, Ribosomal RNA large subunit methyltransferase K/L (A5EX48; by sequence model)
- Ectopseudomonas mendocina (strain ymp) (Pseudomonas mendocina): rlmL, Ribosomal RNA large subunit methyltransferase K/L (A4XWP8; by sequence model)
- Enterobacter sp. (strain 638): rlmL, Ribosomal RNA large subunit methyltransferase K/L (A4W8W0; by sequence model)
- Erwinia tasmaniensis (strain DSM 17950 / CFBP 7177 / CIP 109463 / NCPPB 4357 / Et1/99): rlmL, Ribosomal RNA large subunit methyltransferase K/L (B2VDF6; by sequence model)
- Escherichia coli (strain ATCC 8739 / DSM 1576 / NBRC 3972 / NCIMB 8545 / WDCM 00012 / Crooks): rlmL, Ribosomal RNA large subunit methyltransferase K/L (B1IVY4; by sequence model)
- Escherichia coli (strain K12 / DH10B): rlmL, Ribosomal RNA large subunit methyltransferase K/L (B1X8Q2; by sequence model)
- Escherichia coli (strain K12): rlmL, Ribosomal RNA large subunit methyltransferase K/L (P75864)
- Escherichia coli (strain SMS-3-5 / SECEC): rlmL, Ribosomal RNA large subunit methyltransferase K/L (B1LJR4; by sequence model)
- Escherichia coli (strain UTI89 / UPEC): rlmL, Ribosomal RNA large subunit methyltransferase K/L (Q1RDR6; by sequence model)
- Escherichia coli O139:H28 (strain E24377A / ETEC): rlmL, Ribosomal RNA large subunit methyltransferase K/L (A7ZK52; by sequence model)
- Escherichia coli O157:H7: rlmL, Ribosomal RNA large subunit methyltransferase K/L (Q8XDB2; by sequence model)
- Escherichia coli O157:H7 (strain EC4115 / EHEC): rlmL, Ribosomal RNA large subunit methyltransferase K/L (B5YT79; by sequence model)
- Escherichia coli O1:K1 / APEC: rlmL, Ribosomal RNA large subunit methyltransferase K/L (A1A9L8; by sequence model)
- Escherichia coli O6:H1 (strain CFT073 / ATCC 700928 / UPEC): rlmL, Ribosomal RNA large subunit methyltransferase K/L (Q8FJ88; by sequence model)
- Escherichia coli O6:K15:H31 (strain 536 / UPEC): rlmL, Ribosomal RNA large subunit methyltransferase K/L (Q0TJB3; by sequence model)
- Escherichia coli O9:H4 (strain HS): rlmL, Ribosomal RNA large subunit methyltransferase K/L (A7ZYQ0; by sequence model)
- Francisella philomiragia subsp. philomiragia (strain ATCC 25017 / CCUG 19701 / FSC 153 / O#319-036): rlmL, Ribosomal RNA large subunit methyltransferase K/L (B0U0U4; by sequence model)
- Francisella tularensis subsp. holarctica (strain FTNF002-00 / FTA): rlmL, Ribosomal RNA large subunit methyltransferase K/L (A7NCY2; by sequence model)
- Francisella tularensis subsp. holarctica (strain LVS): rlmL, Ribosomal RNA large subunit methyltransferase K/L (Q2A2U4; by sequence model)
- Francisella tularensis subsp. holarctica (strain OSU18): rlmL, Ribosomal RNA large subunit methyltransferase K/L (Q0BLC3; by sequence model)
- Francisella tularensis subsp. mediasiatica (strain FSC147): rlmL, Ribosomal RNA large subunit methyltransferase K/L (B2SGG3; by sequence model)
- Francisella tularensis subsp. novicida (strain ATCC 15482 / CCUG 33449 / U112): rlmL, Ribosomal RNA large subunit methyltransferase K/L (A0Q621; by sequence model)
- Francisella tularensis subsp. tularensis (strain FSC 198): rlmL, Ribosomal RNA large subunit methyltransferase K/L (Q14HS5; by sequence model)
- Francisella tularensis subsp. tularensis (strain SCHU S4 / Schu 4): rlmL, Ribosomal RNA large subunit methyltransferase K/L (Q5NGC3; by sequence model)
- Francisella tularensis subsp. tularensis (strain WY96-3418): rlmL, Ribosomal RNA large subunit methyltransferase K/L (A4IXN4; by sequence model)
- Haemophilus ducreyi (strain 35000HP / ATCC 700724): rlmL, Ribosomal RNA large subunit methyltransferase K/L (Q7VP04; by sequence model)
- Haemophilus influenzae (strain 86-028NP): rlmL, Ribosomal RNA large subunit methyltransferase K/L (Q4QP66; by sequence model)
- Haemophilus influenzae (strain ATCC 51907 / DSM 11121 / KW20 / Rd): rlmL, Ribosomal RNA large subunit methyltransferase K/L (P44524; by sequence model)
- Haemophilus influenzae (strain PittEE): rlmL, Ribosomal RNA large subunit methyltransferase K/L (A5UB28; by sequence model)
- Haemophilus influenzae (strain PittGG): rlmL, Ribosomal RNA large subunit methyltransferase K/L (A5UFS2; by sequence model)
- Hahella chejuensis (strain KCTC 2396): rlmL, Ribosomal RNA large subunit methyltransferase K/L (Q2SCH1; by sequence model)
- Histophilus somni (strain 129Pt) (Haemophilus somnus): rlmL, Ribosomal RNA large subunit methyltransferase K/L (Q0I4C6; by sequence model)
- Histophilus somni (strain 2336) (Haemophilus somnus): rlmL, Ribosomal RNA large subunit methyltransferase K/L (B0UUM5; by sequence model)
- Hydrogenovibrio crunogenus (strain DSM 25203 / XCL-2) (Thiomicrospira crunogena): rlmL, Ribosomal RNA large subunit methyltransferase K/L (Q31IC8; by sequence model)
- Idiomarina loihiensis (strain ATCC BAA-735 / DSM 15497 / L2-TR): rlmL, Ribosomal RNA large subunit methyltransferase K/L (Q5QX63; by sequence model)
- Klebsiella pneumoniae subsp. pneumoniae (strain ATCC 700721 / MGH 78578): rlmL, Ribosomal RNA large subunit methyltransferase K/L (A6T742; by sequence model)
- Klebsiella variicola (strain 342) (Klebsiella pneumoniae): rlmL, Ribosomal RNA large subunit methyltransferase K/L (B5XY56; by sequence model)
- Legionella pneumophila (strain Corby): rlmL, Ribosomal RNA large subunit methyltransferase K/L (A5I9H3; by sequence model)
- Legionella pneumophila (strain Lens): rlmL, Ribosomal RNA large subunit methyltransferase K/L (Q5X0J6; by sequence model)
- Legionella pneumophila (strain Paris): rlmL, Ribosomal RNA large subunit methyltransferase K/L (Q5X969; by sequence model)
- Legionella pneumophila subsp. pneumophila (strain Philadelphia 1 / ATCC 33152 / DSM 7513): rlmL, Ribosomal RNA large subunit methyltransferase K/L (Q5ZZI8; by sequence model)
- Magnetococcus marinus (strain ATCC BAA-1437 / JCM 17883 / MC-1): rlmL, Ribosomal RNA large subunit methyltransferase K/L (A0L8B5; by sequence model)
- Mannheimia succiniciproducens (strain KCTC 0769BP / MBEL55E): rlmL, Ribosomal RNA large subunit methyltransferase K/L (Q65UK6; by sequence model)
- Marinobacter nauticus (strain ATCC 700491 / DSM 11845 / VT8) (Marinobacter aquaeolei): rlmL, Ribosomal RNA large subunit methyltransferase K/L (A1TZG2; by sequence model)
- Marinomonas sp. (strain MWYL1): rlmL, Ribosomal RNA large subunit methyltransferase K/L (A6VW36; by sequence model)
- Methylococcus capsulatus (strain ATCC 33009 / NCIMB 11132 / Bath): rlmL, Ribosomal RNA large subunit methyltransferase K/L (Q60AX5; by sequence model)
- Pasteurella multocida (strain Pm70): rlmL, Ribosomal RNA large subunit methyltransferase K/L (Q9CNW9; by sequence model)
- Pectobacterium atrosepticum (strain SCRI 1043 / ATCC BAA-672) (Erwinia carotovora subsp. atroseptica): rlmL, Ribosomal RNA large subunit methyltransferase K/L (Q6D459; by sequence model)
- Photobacterium profundum (strain SS9): rlmL, Ribosomal RNA large subunit methyltransferase K/L (Q6LRA0; by sequence model)
- Photorhabdus laumondii subsp. laumondii (strain DSM 15139 / CIP 105565 / TT01) (Photorhabdus luminescens subsp. laumondii): rlmL, Ribosomal RNA large subunit methyltransferase K/L (Q7N612; by sequence model)
- Proteus mirabilis (strain HI4320): rlmL, Ribosomal RNA large subunit methyltransferase K/L (B4EVC6; by sequence model)
- Pseudoalteromonas atlantica (strain T6c / ATCC BAA-1087): rlmL, Ribosomal RNA large subunit methyltransferase K/L (Q15UB5; by sequence model)
- Pseudoalteromonas translucida (strain TAC 125): rlmL, Ribosomal RNA large subunit methyltransferase K/L (Q3IGZ3; by sequence model)
- Pseudomonas aeruginosa (strain ATCC 15692 / DSM 22644 / CIP 104116 / JCM 14847 / LMG 12228 / 1C / PRS 101 / PAO1): rlmL, Ribosomal RNA large subunit methyltransferase K/L (Q9HZG0; by sequence model)
- Pseudomonas entomophila (strain DSM 28517 / CCUG 61470 / CECT 7985 / L48): rlmL, Ribosomal RNA large subunit methyltransferase K/L (Q1ICL2; by sequence model)
- Pseudomonas fluorescens (strain ATCC BAA-477 / NRRL B-23932 / Pf-5): rlmL, Ribosomal RNA large subunit methyltransferase K/L (Q4KFI6; by sequence model)
- Pseudomonas fluorescens (strain Pf0-1): rlmL, Ribosomal RNA large subunit methyltransferase K/L (Q3KFC5; by sequence model)
- Pseudomonas paraeruginosa (strain DSM 24068 / PA7) (Pseudomonas aeruginosa (strain PA7)): rlmL, Ribosomal RNA large subunit methyltransferase K/L (A6V328; by sequence model)
- Pseudomonas putida (strain ATCC 47054 / DSM 6125 / CFBP 8728 / NCIMB 11950 / KT2440): rlmL, Ribosomal RNA large subunit methyltransferase K/L (Q88L39; by sequence model)
- Pseudomonas putida (strain ATCC 700007 / DSM 6899 / JCM 31910 / BCRC 17059 / LMG 24140 / F1): rlmL, Ribosomal RNA large subunit methyltransferase K/L (A5W6K7; by sequence model)
- Pseudomonas putida (strain GB-1): rlmL, Ribosomal RNA large subunit methyltransferase K/L (B0KG92; by sequence model)
- Pseudomonas putida (strain W619): rlmL, Ribosomal RNA large subunit methyltransferase K/L (B1J5B7; by sequence model)
- Pseudomonas savastanoi pv. phaseolicola (strain 1448A / Race 6) (Pseudomonas syringae pv. phaseolicola (strain 1448A / Race 6)): rlmL, Ribosomal RNA large subunit methyltransferase K/L (Q48JX8; by sequence model)
- Pseudomonas syringae pv. syringae (strain B728a): rlmL, Ribosomal RNA large subunit methyltransferase K/L (Q4ZUM1; by sequence model)
- Pseudomonas syringae pv. tomato (strain ATCC BAA-871 / DC3000): rlmL, Ribosomal RNA large subunit methyltransferase K/L (Q883N9; by sequence model)
- Psychrobacter arcticus (strain DSM 17307 / VKM B-2377 / 273-4): rlmL, Ribosomal RNA large subunit methyltransferase K/L (Q4FTN9; by sequence model)
- Psychrobacter cryohalolentis (strain ATCC BAA-1226 / DSM 17306 / VKM B-2378 / K5): rlmL, Ribosomal RNA large subunit methyltransferase K/L (Q1QCP8; by sequence model)
- Psychrobacter sp. (strain PRwf-1): rlmL, Ribosomal RNA large subunit methyltransferase K/L (A5WGC0; by sequence model)
- Psychromonas ingrahamii (strain DSM 17664 / CCUG 51855 / 37): rlmL, Ribosomal RNA large subunit methyltransferase K/L (A1SX09; by sequence model)
- Saccharophagus degradans (strain 2-40 / ATCC 43961 / DSM 17024): rlmL, Ribosomal RNA large subunit methyltransferase K/L (Q21JW7; by sequence model)
- Salmonella agona (strain SL483): rlmL, Ribosomal RNA large subunit methyltransferase K/L (B5F1U5; by sequence model)
- Salmonella arizonae (strain ATCC BAA-731 / CDC346-86 / RSK2980): rlmL, Ribosomal RNA large subunit methyltransferase K/L (A9MHU0; by sequence model)
- Salmonella choleraesuis (strain SC-B67): rlmL, Ribosomal RNA large subunit methyltransferase K/L (Q57QU1; by sequence model)
- Salmonella dublin (strain CT_02021853): rlmL, Ribosomal RNA large subunit methyltransferase K/L (B5FQZ1; by sequence model)
- Salmonella enteritidis PT4 (strain P125109): rlmL, Ribosomal RNA large subunit methyltransferase K/L (B5QZF1; by sequence model)
- Salmonella gallinarum (strain 287/91 / NCTC 13346): rlmL, Ribosomal RNA large subunit methyltransferase K/L (B5R6B4; by sequence model)
- Salmonella heidelberg (strain SL476): rlmL, Ribosomal RNA large subunit methyltransferase K/L (B4TDY8; by sequence model)
- Salmonella newport (strain SL254): rlmL, Ribosomal RNA large subunit methyltransferase K/L (B4T1Z1; by sequence model)
- Salmonella paratyphi A (strain AKU_12601): rlmL, Ribosomal RNA large subunit methyltransferase K/L (B5BBL9; by sequence model)
- Salmonella paratyphi A (strain ATCC 9150 / SARB42): rlmL, Ribosomal RNA large subunit methyltransferase K/L (Q5PGE3; by sequence model)
- Salmonella paratyphi B (strain ATCC BAA-1250 / SPB7): rlmL, Ribosomal RNA large subunit methyltransferase K/L (A9N6Y0; by sequence model)
- Salmonella schwarzengrund (strain CVM19633): rlmL, Ribosomal RNA large subunit methyltransferase K/L (B4TRX1; by sequence model)
- Salmonella typhi: rlmL, Ribosomal RNA large subunit methyltransferase K/L (Q8Z7S6; by sequence model)
- Salmonella typhimurium (strain LT2 / SGSC1412 / ATCC 700720): rlmL, Ribosomal RNA large subunit methyltransferase K/L (Q8ZQ73; by sequence model)
- Serratia proteamaculans (strain 568): rlmL, Ribosomal RNA large subunit methyltransferase K/L (A8GCK7; by sequence model)
- Shewanella amazonensis (strain ATCC BAA-1098 / SB2B): rlmL, Ribosomal RNA large subunit methyltransferase K/L (A1S601; by sequence model)
- Shewanella baltica (strain OS155 / ATCC BAA-1091): rlmL, Ribosomal RNA large subunit methyltransferase K/L (A3D5Q0; by sequence model)
- Shewanella baltica (strain OS185): rlmL, Ribosomal RNA large subunit methyltransferase K/L (A6WPK6; by sequence model)
- Shewanella baltica (strain OS195): rlmL, Ribosomal RNA large subunit methyltransferase K/L (A9L591; by sequence model)
- Shewanella denitrificans (strain OS217 / ATCC BAA-1090 / DSM 15013): rlmL, Ribosomal RNA large subunit methyltransferase K/L (Q12LC6; by sequence model)
- Shewanella frigidimarina (strain NCIMB 400): rlmL, Ribosomal RNA large subunit methyltransferase K/L (Q07ZR3; by sequence model)
- Shewanella halifaxensis (strain HAW-EB4): rlmL, Ribosomal RNA large subunit methyltransferase K/L (B0TIX7; by sequence model)
- Shewanella loihica (strain ATCC BAA-1088 / PV-4): rlmL, Ribosomal RNA large subunit methyltransferase K/L (A3QDY0; by sequence model)
- Shewanella oneidensis (strain ATCC 700550 / JCM 31522 / CIP 106686 / LMG 19005 / NCIMB 14063 / MR-1): rlmL, Ribosomal RNA large subunit methyltransferase K/L (Q8EFW4; by sequence model)
- Shewanella pealeana (strain ATCC 700345 / ANG-SQ1): rlmL, Ribosomal RNA large subunit methyltransferase K/L (A8H3Y1; by sequence model)
- Shewanella putrefaciens (strain CN-32 / ATCC BAA-453): rlmL, Ribosomal RNA large subunit methyltransferase K/L (A4Y5X4; by sequence model)
- Shewanella sediminis (strain HAW-EB3): rlmL, Ribosomal RNA large subunit methyltransferase K/L (A8FW59; by sequence model)
- Shewanella sp. (strain ANA-3): rlmL, Ribosomal RNA large subunit methyltransferase K/L (A0KVL6; by sequence model)
- Shewanella sp. (strain MR-4): rlmL, Ribosomal RNA large subunit methyltransferase K/L (Q0HJZ9; by sequence model)
- Shewanella sp. (strain MR-7): rlmL, Ribosomal RNA large subunit methyltransferase K/L (Q0HWA0; by sequence model)
- Shewanella sp. (strain W3-18-1): rlmL, Ribosomal RNA large subunit methyltransferase K/L (A1RKM2; by sequence model)
- Shewanella woodyi (strain ATCC 51908 / MS32): rlmL, Ribosomal RNA large subunit methyltransferase K/L (B1KDN0; by sequence model)
- Shigella boydii serotype 18 (strain CDC 3083-94 / BS512): rlmL, Ribosomal RNA large subunit methyltransferase K/L (B2TUD1; by sequence model)
- Shigella boydii serotype 4 (strain Sb227): rlmL, Ribosomal RNA large subunit methyltransferase K/L (Q31YL1; by sequence model)
- Shigella dysenteriae serotype 1 (strain Sd197): rlmL, Ribosomal RNA large subunit methyltransferase K/L (Q32HV8; by sequence model)
- Shigella flexneri: rlmL, Ribosomal RNA large subunit methyltransferase K/L (Q83RX5; by sequence model)
- Shigella flexneri serotype 5b (strain 8401): rlmL, Ribosomal RNA large subunit methyltransferase K/L (Q0T686; by sequence model)
- Shigella sonnei (strain Ss046): rlmL, Ribosomal RNA large subunit methyltransferase K/L (Q3Z3H3; by sequence model)
- Sodalis glossinidius (strain morsitans): rlmL, Ribosomal RNA large subunit methyltransferase K/L (Q2NU80; by sequence model)
- Stenotrophomonas maltophilia (strain K279a): rlmL, Ribosomal RNA large subunit methyltransferase K/L (B2FJ58; by sequence model)
- Stenotrophomonas maltophilia (strain R551-3): rlmL, Ribosomal RNA large subunit methyltransferase K/L (B4SQ79; by sequence model)
- Stutzerimonas stutzeri (strain A1501) (Pseudomonas stutzeri): rlmL, Ribosomal RNA large subunit methyltransferase K/L (A4VM39; by sequence model)
- Syntrophotalea carbinolica (strain DSM 2380 / NBRC 103641 / GraBd1) (Pelobacter carbinolicus): rlmL, Ribosomal RNA large subunit methyltransferase K/L (Q3A2U5; by sequence model)
- Vibrio campbellii (strain ATCC BAA-1116): rlmL, Ribosomal RNA large subunit methyltransferase K/L (A7N0M8; by sequence model)
- Vibrio cholerae serotype O1 (strain ATCC 39315 / El Tor Inaba N16961): rlmL, Ribosomal RNA large subunit methyltransferase K/L (Q9KRZ5; by sequence model)
- Vibrio cholerae serotype O1 (strain ATCC 39541 / Classical Ogawa 395 / O395): rlmL, Ribosomal RNA large subunit methyltransferase K/L (A5F836; by sequence model)
- Vibrio parahaemolyticus serotype O3:K6 (strain RIMD 2210633): rlmL, Ribosomal RNA large subunit methyltransferase K/L (Q87PC0; by sequence model)
- Vibrio vulnificus (strain YJ016): rlmL, Ribosomal RNA large subunit methyltransferase K/L (Q7MKX1; by sequence model)
- Xanthomonas campestris pv. campestris (strain 8004): rlmL, Ribosomal RNA large subunit methyltransferase K/L (Q4UT85; by sequence model)
- Xanthomonas campestris pv. campestris (strain ATCC 33913 / DSM 3586 / NCPPB 528 / LMG 568 / P 25): rlmL, Ribosomal RNA large subunit methyltransferase K/L (Q8PAE0; by sequence model)
- Xanthomonas campestris pv. campestris (strain B100): rlmL, Ribosomal RNA large subunit methyltransferase K/L (B0RV07; by sequence model)
- Xanthomonas citri pv. citri (strain 306): rlmL, Ribosomal RNA large subunit methyltransferase K/L (Q8PM40; by sequence model)
- Xanthomonas euvesicatoria pv. vesicatoria (strain 85-10) (Xanthomonas campestris pv. vesicatoria): rlmL, Ribosomal RNA large subunit methyltransferase K/L (Q3BV47; by sequence model)
- Xanthomonas oryzae pv. oryzae (strain KACC10331 / KXO85): rlmL, Ribosomal RNA large subunit methyltransferase K/L (Q5H029; by sequence model)
- Xanthomonas oryzae pv. oryzae (strain MAFF 311018): rlmL, Ribosomal RNA large subunit methyltransferase K/L (Q2P309; by sequence model)
- Xanthomonas oryzae pv. oryzae (strain PXO99A): rlmL, Ribosomal RNA large subunit methyltransferase K/L (B2SIS8; by sequence model)
- Xylella fastidiosa (strain 9a5c): rlmL, Ribosomal RNA large subunit methyltransferase K/L (Q9PA69; by sequence model)
- Xylella fastidiosa (strain M12): rlmL, Ribosomal RNA large subunit methyltransferase K/L (B0U5Z5; by sequence model)
- Xylella fastidiosa (strain M23): rlmL, Ribosomal RNA large subunit methyltransferase K/L (B2IA87; by sequence model)
- Xylella fastidiosa (strain Temecula1 / ATCC 700964): rlmL, Ribosomal RNA large subunit methyltransferase K/L (Q87A16; by sequence model)
- Yersinia enterocolitica serotype O:8 / biotype 1B (strain NCTC 13174 / 8081): rlmL, Ribosomal RNA large subunit methyltransferase K/L (A1JMQ6; by sequence model)
- Yersinia pestis: rlmL, Ribosomal RNA large subunit methyltransferase K/L (Q7CHK7; by sequence model)
- Yersinia pestis (strain Pestoides F): rlmL, Ribosomal RNA large subunit methyltransferase K/L (A4TMZ0; by sequence model)
- Yersinia pestis bv. Antiqua (strain Angola): rlmL, Ribosomal RNA large subunit methyltransferase K/L (A9R7L5; by sequence model)
- Yersinia pestis bv. Antiqua (strain Antiqua): rlmL, Ribosomal RNA large subunit methyltransferase K/L (Q1CA41; by sequence model)
- Yersinia pestis bv. Antiqua (strain Nepal516): rlmL, Ribosomal RNA large subunit methyltransferase K/L (Q1CGJ3; by sequence model)
- Yersinia pseudotuberculosis serotype I (strain IP32953): rlmL, Ribosomal RNA large subunit methyltransferase K/L (Q66CG1; by sequence model)
- Yersinia pseudotuberculosis serotype IB (strain PB1/+): rlmL, Ribosomal RNA large subunit methyltransferase K/L (B2JYS1; by sequence model)
- Yersinia pseudotuberculosis serotype O:1b (strain IP 31758): rlmL, Ribosomal RNA large subunit methyltransferase K/L (A7FJT9; by sequence model)
- Yersinia pseudotuberculosis serotype O:3 (strain YPIII): rlmL, Ribosomal RNA large subunit methyltransferase K/L (B1JQR7; by sequence model)

Literature: PMID:22210896
